STK11/LKB1 Modulation of the Immune Response in Lung Cancer: From Biology to Therapeutic Impact
STK11/LKB1 Modulation of the Immune Response in Lung Cancer: From Biology to Therapeutic Impact. Elvire Pons-Tostivint, et al. Cells. 2021 Nov;10(11):3129. PMC8618117, F1

STK11/LBK1 promotes cell survival under stress conditions by allowing a switch from an anabolic to a catabolic metabolism. Under energy deprivation, the accumulation of AMP and the decreased levels of ATP lead to activation of LKB1 which phosphorylate AMPK at Thr-172 in an ⍺ subunit resulting in its activation. AMPK is involved in multiple metabolic pathways to increase ATP production and to stop ATP consumption switching metabolism from an anabolic state to a catabolic state. This pathway promotes cell survival under stress conditions but impairs cell growth and proliferation.
